phosphoethanolamine KDO(2)-lipid (A) (cpd15459) in ModelSEED biochemistry

formula C112H202N3O42P3, charge -6, mass 2355.0; SMILES CCCCCCCCCCCCCC(=O)O[C@H](CCCCCCCCCCC)CC(=O)O[C@@H]1[C@@H](NC(=O)C[C@@H](CCCCCCCCCCC)OC(=O)CCCCCCCCCCC)[C@H](OC[C@H]2O[C@H](OP(=O)([O-])[O-])[C@H](NC(=O)C[C@H](O)CCCCCCCCCCC)[C@@H](OC(=O)C[C@H](O)CCCCCCCCCCC)[C@@H]2O)O[C@H](CO[C@@]2(C(=O)[O-])C[C@@H](O[C@]3(C(=O)[O-])C[C@@H](O)[C@@H](O)[C@@H]([C@@H](CO)OP(=O)([O-])OCC[NH3+])O3)[C@@H](O)[C@@H]([C@H](O)CO)O2)[C@H]1OP(=O)([O-])[O-]; InChIKey GSHAAWZSAOJXLM-LKRCKAADSA-H

Synonyms: 7-O-[2-aminoethoxy(hydroxy)phosphoryl]-alpha-D-Kdo-(2->4)-alpha-D-Kdo-(2->6)-lipid A; phosphoethanolamine-Kdo2-lipid A

MetaCyc CPD-11653; BiGG enlipa

Formed in:
- phosphoethanolamine KDO(2)-lipid (A) [outside] <=> phosphoethanolamine KDO(2)-lipid (A) [inside] (rxn08419)
- kdo2-lipid a + phosphatidylethanolamine dihexadec-9enoyl <=> 1,2-Diacyl-sn-glycerol dihexadec-9-enoyl + phosphoethanolamine KDO(2)-lipid (A) (rxn09082)
- kdo2-lipid a + phosphatidylethanolamine dioctadec-11-enoyl <=> 1,2-Diacyl-sn-glycerol dioctadec-11-enoyl + phosphoethanolamine KDO(2)-lipid (A) (rxn09083)
- kdo2-lipid a + L-1-PHOSPHATIDYL-ETHANOLAMINE <=> 1,2-Diacyl-sn-glycerol + phosphoethanolamine KDO(2)-lipid (A) (rxn47625)